MNXR206941: reaction in the MetaNetX namespace

Reaction: sialyl-T antigen [side 1] = sialyl-T antigen [side 2]
Mass and charge balanced. Transport between compartments.

The same reaction in each source database:
- VMH ST_ANTIGENtex: sialyl-T antigen [extracellular] => sialyl-T antigen [periplasm]
